2-4-(3-(1H-1,2,3,4-tetraazol-5-yl)propoxy)phenethyl-1,3-isoindolinedione
Cavia porcellus, Comparative Toxicogenomics Database, MeSH C502306

Interactions in context:
- 2-4-(3-(1H-1,2,3,4-tetraazol-5-yl)propoxy)phenethyl-1,3-isoindolinedione binds to and results in decreased activity of CYSLTR1 protein (PMID 12031336)
